# p16-cyclin D2-CDK4 complex

Organism: Homo sapiens

## Subunits
G1/S-specific cyclin-D2 (CCND2, UniProt P30279). Regulatory component of the cyclin D2-CDK4 (DC) complex that phosphorylates and inhibits members of the retinoblastoma (RB) protein family including RB1 and regulates the cell-cycle during G(1)/S transition. Phosphorylation of RB1 allows dissociation of the transcription factor E2F from the RB/E2F complex and the subsequent transcription of E2F target genes which are responsible for the progression through the G(1) phase. Hypophosphorylates RB1 in early G(1) phase. Cyclin D-CDK4 complexes are major integrators of various mitogenenic and antimitogenic signals. Also substrate for SMAD3, phosphorylating SMAD3 in a cell-cycle-dependent manner and repressing its transcriptional activity. Component of the ternary complex, cyclin D2/CDK4/CDKN1B, required for nuclear translocation and activity of the cyclin D-CDK4 complex (By similarity).
Cyclin-dependent kinase 4 (CDK4, UniProt P11802), EC 2.7.11.22. Ser/Thr-kinase component of cyclin D-CDK4 (DC) complexes that phosphorylate and inhibit members of the retinoblastoma (RB) protein family including RB1 and regulate the cell-cycle during G(1)/S transition. Phosphorylation of RB1 allows dissociation of the transcription factor E2F from the RB/E2F complexes and the subsequent transcription of E2F target genes which are responsible for the progression through the G(1) phase. Hypophosphorylates RB1 in early G(1) phase. Cyclin D-CDK4 complexes are major integrators of various mitogenenic and antimitogenic signals. Also phosphorylates SMAD3 in a cell-cycle-dependent manner and represses its transcriptional activity. Component of the ternary complex, cyclin D/CDK4/CDKN1B, required for nuclear translocation and activity of the cyclin D-CDK4 complex.
Cyclin-dependent kinase inhibitor 2A, isoforms 1/2/3 (CDKN2A, UniProt P42771). Acts as a negative regulator of the proliferation of normal cells by interacting strongly with CDK4 and CDK6. This inhibits their ability to interact with cyclins D and to phosphorylate the retinoblastoma protein.